Regulon: NrtR regulon
Organism: Acinetobacter sp. ADP1
Source: RegPrecise 3
Regulator type: Transcription factor
Regulation mode: repressor
Size: 3 genes in 1 operons
Method: comparative genomics reconstruction; positions are relative to the first gene's start codon
Biological process: NAD biosynthesis
Effector: Adenosine diphosphate ribose
Regulator family: NrtR
Regulator locus tag: ACIAD0962
Regulog: NrtR - Moraxellaceae

Regulated operons:
- prs-nadV-nrtR. Sites: AAATTGTCTTTATGCCACTAT at -60 (score 6.2); TTAATGGCTTTATGCCACTAT at -35 (score 5.3). Genes: prs (ACIAD0964): Ribose-phosphate pyrophosphokinase (EC 2.7.6.1); nadV (ACIAD0963): Nicotinamide phosphoribosyltransferase (EC 2.4.2.12); nrtR (ACIAD0962): Nudix-related transcriptional regulator NrtR.
